Pathway figure: Dual roles of pyroptosis in peripheral neuropathy: mechanisms and therapeutic targeting
Paper: Pyroptosis in Peripheral Neuropathy: From Molecular Mechanisms to Therapeutic Targeting. Jinhuan Wei, et al. CNS Neurosci Ther. 2026 Jan;32(1). PMC12828674, F5
Possible Homo sapiens genes, matched automatically to the figure's text: NLRP3, GSDMD, CASP1, GSDME
Possible Mus musculus genes, matched automatically to the figure's text: Nlrp3, Gsdmd, Casp1, Gsdme, Il1

Caption: The dual roles of pyroptosis in peripheral neuropathy: mechanisms and therapeutic targeting. This schematic summarizes the mechanisms and consequences of pyroptosis in the peripheral nervous system (PNS) and potential therapeutic strategies. (A) Key therapeutic targets and agents for modulating pyroptosis, including inhibitors of Caspase‐1 (VX‐765), NLRP3 (MCC950), GSDMD (Disulfiram), and gene therapy vectors (AAV1‐P0‐ASC). (B) Pathological outcomes. Activation of the pyroptosis pathway (Caspase‐1‐GSDMD/Caspase‐3‐GSDME) in neurons promotes neuronal death, neuroinflammation, and nerve damage, leading to neuropathic pain (hyperalgesia, allodynia) and neurological deficits. (C) Triggers in the PNS, such as nerve compression, chemotherapy, neurotoxins, and hyperglycemia, which activate the NLRP3 inflammasome and caspase‐1. (D) Beneficial role in tumor clearance and host defense, where induced pyroptosis eliminates infected or malignant cells. (E) Emerging concepts, including crosstalk among PANoptosis, future therapeutic approaches like combination therapy and drug repurposing, and key unanswered questions (e.g., roles of GSDMA, GSDMB, and GSDMC)
